Organism: Homo sapiens
Assembly: Heterotetramer

Components:
AMH (Anti-Muellerian hormone, UniProt P03971), 2 copies
AMHR2 (Anti-Muellerian hormone type-2 receptor, UniProt Q16671), 2 copies

Disease: Persistent Mullerian duct syndrome [MONDO:0009857]: PMDS is a rare disorder of sex development (DSD) characterized by the persistence of Mullerian derivatives, the uterus and/or fallopian tubes, in otherwise normally virilized boys.
Reactome: R-HSA-8858303
PDB structures: 7L0J
hu.MAP: huMAP3_02681.1
Evidence: physical interaction evidence used in manual assertion (ECO:0000353); intact:EBI-67172185
References: PMID 34155118, PMID 20861221

Complex: AMH-AMHR2 reproduction development complex
Complex Portal accession: CPX-16835
Also called: AMH-AMHR2 folliculogenesis regulatory complex

Plays a crucial role in male sexual differentiation by mediating Mullerian duct regression during fetal development, thereby preventing the formation of internal female reproductive structures. In female sexual development, the complex contributes to ovarian physiology by regulating follicle activation, restraining excessive early folliculogenesis, and maintaining the ovarian reserve.

Properties: A member of the transforming growth factor beta (TGFB) family, AMH adopts the characteristic TGFB-fold, comprising four parallel beta-stranded fingers. It engages its specific type II receptor, AMHR2, through an extensive binding interface that is structurally distinct from those used by other TGFB family receptors. AMH dimerizes via the conserved Cys525, forming a disulfide-linked signaling complex. In this dimer, the wrist helix contributes to the dimer interface, while the knuckle regions form a convex surface that mediates AMHR2 binding. A key feature of this interaction is the unique conformation adopted by the finger 1 loop of AMHR2, along with a critical salt bridge between Lys534 on AMH and Asp81 and Glu84 on AMHR2.

Gene Ontology: serine/threonine protein kinase complex (GO:1902554); negative regulation of ovarian follicle development (GO:2000355); sex determination (GO:0007530); hormone activity (GO:0005179); Mullerian duct regression (GO:0001880)